Riboflavin metabolism in Mycoplasmoides pneumoniae M129
Subsystem of OptFlux repository model iJW145, a genome-scale metabolic model of Mycoplasmoides pneumoniae M129. It holds 2 reactions and 1 gene.
The model file names no subsystems; reactions are grouped by the subsystem or pathway that their identifiers have in BiGG, VMH, KEGG or MetaCyc, so a group may be only a fragment of its pathway.

reaction | equation | compartment | EC | gene rule | PMID
IR00293: ATP:riboflavin 5'-phosphotransferase | Riboflavin + ATP → H+ + FMN + ADP | cytosol | - | MPN158 | -
IR00114: ATP:FMN adenylyltransferase | ATP + H+ + FMN → Pyrophosphate + FAD | cytosol | - | MPN158 | -